MNXR206318: reaction in the MetaNetX namespace

Reaction: [3-[2-Aminoethoxy(hydroxy)phosphoryl]oxy-2-hydroxypropyl] octadeca-9,12-dienoate + R total 2 position = 1,2-distearoylphosphatidylethanolamine + H2O
Not balanced or not checked.

The same reaction in each source database:
- VMH PELINL_HSPLA2: Water + phosphatidylethanolamine => h + R total 2 position + 1-Linoleoylglycerophosphoethanolamine (Delta 9,12)
